UMP biosynthesis via de novo pathway in Pongo abelii (Sumatran orangutan) (Pongo pygmaeus abelii)

Class: Pyrimidine metabolism

Sub-pathway: orotate from (S)-dihydroorotate (quinone route)
Step 1 of 1: Dihydroorotate dehydrogenase (quinone), mitochondrial, gene DHODH, UniProt Q5R6X6, EC 1.3.5.2
  (S)-dihydroorotate + a quinone => orotate + a quinol [RHEA:30187]
  ubiquinone-10 + (S)-dihydroorotate => ubiquinol-10 + orotate [RHEA:87711]
  Cofactors: FMN
  Location: Mitochondrion inner membrane; Single-pass membrane protein

Sub-pathway: UMP from orotate
Step 1 of 2: Uridine 5'-monophosphate synthase, gene UMPS, UniProt Q5R514, EC 2.4.2.10, 4.1.1.23
  orotate + 5-phospho-alpha-D-ribose 1-diphosphate => orotidine 5'-phosphate + diphosphate [RHEA:10380]
  orotidine 5'-phosphate + H(+) => UMP + CO2 [RHEA:11596]
  Function: Bifunctional enzyme catalyzing the last two steps of de novo pyrimidine biosynthesis, orotate phosphoribosyltransferase (OPRT), which converts orotate to orotidine-5'-monophosphate (OMP), and orotidine-5'-monophosphate decarboxylase (ODC), the terminal enzymatic reaction that decarboxylates OMP to uridine monophosphate (UMP).
  Evidence for the pathway: by similarity
Step 2 of 2: Uridine 5'-monophosphate synthase, gene UMPS, UniProt Q5R514, EC 2.4.2.10, 4.1.1.23
  orotate + 5-phospho-alpha-D-ribose 1-diphosphate => orotidine 5'-phosphate + diphosphate [RHEA:10380]
  orotidine 5'-phosphate + H(+) => UMP + CO2 [RHEA:11596]
  Function: Bifunctional enzyme catalyzing the last two steps of de novo pyrimidine biosynthesis, orotate phosphoribosyltransferase (OPRT), which converts orotate to orotidine-5'-monophosphate (OMP), and orotidine-5'-monophosphate decarboxylase (ODC), the terminal enzymatic reaction that decarboxylates OMP to uridine monophosphate (UMP).
  Evidence for the pathway: by similarity
